Regulon: Fur regulon
Species: Caulobacter crescentus CB15
Database: RegPrecise 3
Biological process: Iron homeostasis
Effector: Iron ion, (Fe2+)
Regulator family: FUR
Regulator locus tag: CC0057
Regulog: Fur - Caulobacterales
Regulator type: Transcription factor
Regulation mode: repressor (activator)
Size: 37 genes in 9 operons
Method: comparative genomics reconstruction; positions are relative to the first gene's start codon

Regulated operons:
Operon PF03929-CC3060-CC3061
  Site: ATTGCAATTCGTTCTCAAG at -62 (score 4.2)
  PF03929 (CC3059): PepSY-associated TM helix domain-containing protein
  CC3060: Putative exported protein
  CC3061: Putative exported protein
Operon feoA-feoB
  Site: ACTGATAATCGTTCGCAAT at -143 (score 4.1)
  feoA (CC0711): Ferrous iron transport protein A
  feoB (CC0712): Ferrous iron transport protein B
Operon omp2
  Sites: ATTGCGACGGCGCCGCAAC at 148 (score 5.3); GATAAGAACGCCTCGCAAT at 170 (score 4.4)
  omp2 (CC0028): TonB-dependent siderophore receptor
Operon bfd-bfr
  Sites: AGTGAGAGTCAGTTGCAAA at -75 (score 4.3); GATGAGAATGACACTCAAT at -38 (score 4.8)
  bfd (CC3263): Bacterioferritin-associated ferredoxin
  bfr (CC3262): Bacterioferritin
Operon omp3
  Sites: ATTGCAAGTCAGTCGCATC at -96 (score 5.4); ATTGCGAGTGACACTCAGA at -72 (score 4.3)
  omp3 (CC0139): TonB-dependent siderophore receptor
Operon CC2367
  Sites: TTTGCGATTGACTCGCAAT at -129 (score 5); CTTGCGAAGCATTCTCAAG at -95 (score 4.8)
  CC2367: Hypothetical protein
Operon omp1-piuB-CC2926
  Site: ATTGCGACGCACTCGCAAT at -33 (score 5.9)
  omp1 (CC2928): TonB-dependent siderophore receptor
  piuB (CC2927): Uncharacterized iron-regulated membrane protein; Iron-uptake factor PiuB
  CC2926: Hypothetical protein
Operon nuoA-nuoB-nuoC-CC1953-nuoD-CC1951-nuoE-CC1949-CC1948-nuoF-nuoG-nuoH-CC1944-CC1943-nuoI-nuoJ-nuoK-nuoL-nuoM-nuoN-birA-coaX-rnj
  Site: GTTGCGAACGTTTCTCAAT at -87 (score 4.6)
  nuoA (CC1956): NADH ubiquinone oxidoreductase chain A (EC 1.6.5.3)
  nuoB (CC1955): NADH-ubiquinone oxidoreductase chain B (EC 1.6.5.3)
  nuoC (CC1954): NADH-ubiquinone oxidoreductase chain C (EC 1.6.5.3)
  CC1953: Hypothetical protein
  nuoD (CC1952): NADH-ubiquinone oxidoreductase chain D (EC 1.6.5.3)
  CC1951: Hypothetical protein
  nuoE (CC1950): NADH-ubiquinone oxidoreductase chain E (EC 1.6.5.3)
  CC1949: Hypothetical protein
  CC1948: hypothetical protein
  nuoF (CC1947): NADH-ubiquinone oxidoreductase chain F (EC 1.6.5.3)
  nuoG (CC1946): NADH-ubiquinone oxidoreductase chain G (EC 1.6.5.3)
  nuoH (CC1945): NADH-ubiquinone oxidoreductase chain H (EC 1.6.5.3)
  CC1944: Hypothetical protein
  CC1943: Hypothetical protein
  nuoI (CC1942): NADH-ubiquinone oxidoreductase chain I (EC 1.6.5.3)
  nuoJ (CC1941): NADH-ubiquinone oxidoreductase chain J (EC 1.6.5.3)
  nuoK (CC1940): NADH-ubiquinone oxidoreductase chain K (EC 1.6.5.3)
  nuoL (CC1939): NADH-ubiquinone oxidoreductase chain L (EC 1.6.5.3)
  nuoM (CC1938): NADH-ubiquinone oxidoreductase chain M (EC 1.6.5.3)
  nuoN (CC1937): NADH-ubiquinone oxidoreductase chain N (EC 1.6.5.3)
  birA (CC1936): Biotin-protein ligase (EC 6.3.4.15)
  coaX (CC1935): Pantothenate kinase type III, CoaX-like (EC 2.7.1.33)
  rnj (CC1934): Ribonuclease J
Operon omp4
  Site: GTTGCGAGCCATTCGCATG at -43 (score 5.1)
  omp4 (CC2194): TonB-dependent siderophore receptor
